Shisa5 (MGI:MGI:1915044)
GO-CAM causal activity model. Organism: Mus musculus.

Annotated activities:
- Shisa5 acts causally upstream of or within intrinsic apoptotic signaling pathway in response to DNA damage by p53 class mediator [direct assay: PMID 12135983]
- Shisa5 acts causally upstream of or within intrinsic apoptotic signaling pathway by p53 class mediator [mutant phenotype: PMID 12135983]
Other statements:
- Shisa5 (located in endoplasmic reticulum) [direct assay: PMID 12135983]
- Shisa5 (located in nuclear envelope) [direct assay: PMID 12135983]